Organism: Geobacillus sp. (strain WCH70)

Member: Bifunctional protein GlmU, gene glmU (GWCH70_0045), UniProt C5D371, EC 2.7.7.23, 2.3.1.157
  alpha-D-glucosamine 1-phosphate + acetyl-CoA = N-acetyl-alpha-D-glucosamine 1-phosphate + CoA + H(+) [RHEA:13725]
  N-acetyl-alpha-D-glucosamine 1-phosphate + UTP + H(+) = UDP-N-acetyl-alpha-D-glucosamine + diphosphate [RHEA:13509]
  Cofactors: Mg(2+)
  Location: Cytoplasm
  Evidence for the pathway: by sequence model

Pathway: LPS lipid A biosynthesis (bacterial outer membrane biogenesis) in Geobacillus sp. (strain WCH70).
